MIBiG BGC0001346: bananamide 1, bananamide 2, bananamide 3

Organism: Pseudomonas fluorescens (NCBI taxon 294)
Biosynthetic class: NRPS, Type I
Locus: KX437753.1. Evidence linking the locus to the compound: Gene expression correlated with compound production
Annotation: completeness partial, quality questionable.

Compounds
- bananamide 1: C55H97N9O14, 1107.7155 Da; SMILES O=C(C(CC(C)C)NC(CC(O)CCCCCCCCC)=O)NC(CC(O)=O)C(NC(C(OC(C(CC(C)C)NC1=O)=O)C)C(NC(C(C)CC)C(NC(CC(C)C)C(NC(CCC(N)=O)C(NC1CC(C)C)=O)=O)=O)=O)=O; structure evidence: NMR; Mass spectrometry
- bananamide 2: C55H95N9O14, 1105.6998 Da; SMILES O=C(C(CC(C)C)NC(CC(O)C/C=C/CCCCCC)=O)NC(CC(O)=O)C(NC(C(OC(C(CC(C)C)N1)=O)C)C(NC(C(C)CC)C(NC(CC(C)C)C(NC(CCC(N)=O)C(NC(CC(C)C)C1=O)=O)=O)=O)=O)=O; structure evidence: NMR; Mass spectrometry
- bananamide 3: C53H93N9O14, 1079.6842 Da; SMILES O=C(C(CC(C)C)NC(CC(O)CCCCCCC)=O)NC(CC(O)=O)C(NC(C(OC(C(CC(C)C)NC1=O)=O)C)C(NC(C(C)CC)C(NC(CC(C)C)C(NC(CCC(N)=O)C(NC1CC(C)C)=O)=O)=O)=O)=O; structure evidence: NMR; Mass spectrometry

Pseudomonas fluorescens strain BW11P2 (Bananamides). NCBI accession(full genome): LRUN00000000. Bananamide biosynthetic gene cluster: KX437753.

Genes, in cluster order
- banF (AOA33119.1; 355 aa, - strand): RND efflux system, outer membrane lipoprotein. role: transport
- banG (AOA33120.1; 264 aa, - strand): LuxR family DNA-binding response regulator. role: regulation
- banA (AOA33121.1; 2136 aa, + strand): Nonribosomal peptide synthetase. role: scaffold biosynthesis (shown by other in vivo study); domain order Condensation_Starter - AMP-binding - PCP - Condensation_Dual - AMP-binding - PCP
- banB (AOA33122.1; 4335 aa, + strand): Nonribosomal peptide synthetase. role: scaffold biosynthesis (shown by other in vivo study); domain order Condensation_Dual - AMP-binding - PCP - Condensation_Dual - AMP-binding - PCP - Condensation_Dual - AMP-binding - PCP - Condensation_Dual - AMP-binding - PCP
- banC (AOA33123.1; 2766 aa, + strand): Nonribosomal peptide synthetase. role: scaffold biosynthesis (shown by other in vivo study); domain order Condensation_Dual - AMP-binding - PCP - Condensation_LCL - AMP-binding - PCP - Thioesterase
- banD (AOA33124.1; 382 aa, + strand): RND family efflux transporter MFP subunit. role: transport
- banE (AOA33125.1; 654 aa, + strand): ABC transporter ATP-binding protein. role: transport
- banH (AOA33126.1; 257 aa, - strand): LuxR family DNA-binding response regulator. role: regulation

Assembly line
Module 1 on banA (NRPS type1): condensation (Starter) - adenylation selecting leucine [Sequence-based prediction]
Module 2 on banA (NRPS type1): condensation (Dual) - adenylation selecting aspartic acid [Sequence-based prediction]
Module 3 on banB (NRPS type1): condensation (Dual) - adenylation selecting threonine [Sequence-based prediction]
Module 4 on banB (NRPS type1): condensation (Dual) - adenylation selecting leucine [Sequence-based prediction]
Module 5 on banB (NRPS type1): condensation (Dual) - adenylation selecting leucine [Sequence-based prediction]
Module 6 on banB (NRPS type1): condensation (Dual) - adenylation selecting glutamine [Sequence-based prediction]
Module 7 on banC (NRPS type1): condensation (Dual) - adenylation selecting leucine [Sequence-based prediction]
Module 8 on banC (NRPS type1): condensation (LCL) - adenylation selecting isoleucine [Sequence-based prediction]

References: PMID 27798598